Organism: Escherichia coli str. K-12 substr. MG1655
Source: Abasy Atlas

Activated targets (3):
- rclA (b0304), predicted oxidoreductase with FAD/NAD(P)-binding domain and dimerization domain; hypochlorite stress response: strong evidence
- rclC (b0301), conserved inner membrane protein, hypochlorite stress response: strong evidence
- rclB (b0303), predicted protein, hypochlorite stress response: strong evidence

Regulon: rclR regulon
Regulator gene: b0305, DNA-binding transcriptional activator RclR
